Organism: Mus musculus
Source: TRRUST v2
Content: regulatory links found by sentence-based text mining and checked by hand

Repressed targets (1):
- Adipoq (adiponectin, C1Q and collagen domain containing): PMID 16954217

Transcription factor: Tfap2b (transcription factor AP-2 beta)
